Arg/N-end rule pathway (eukaryotic)

Organisms with evidence: Homo sapiens
Source: MetaCyc
The source copy stores no step order; order and directions below are inferred from shared metabolites.

Identifier: PWY-7799
Pathway class: Metabolic Clusters; Protein Modification
Expected taxonomic range: Metazoa; Viridiplantae

Steps:
1. an N-terminal-L-methionyl-L-cysteinyl-[protein] + H2O => an N-terminal L-cysteinyl-[protein] + L-methionine (EC 3.4.11.18; RXN-17874)
   enzyme: methionine aminopeptidase [Homo sapiens], encoded by METAP2 (P50579), METAP1 (P53582); cofactors: Co2+
2. an N-terminal L-cysteinyl-[protein] + hydrogen peroxide => an N-terminal 3-sulfeno-L-alanyl-[protein] + H2O (RXN-17881; spontaneous)
3. an N-terminal 3-sulfeno-L-alanyl-[protein] + hydrogen peroxide => an N-terminal 3-sulfino-L-alanyl-[protein] + H2O (RXN-17882; spontaneous)
4. an N-terminal 3-sulfino-L-alanyl-[protein] + hydrogen peroxide => an N-terminal 3-sulfo-L-alanyl-[protein] + H2O + H+ (RXN-17883; spontaneous)
5. an L-arginyl-[tRNAArg] + an N-terminal 3-sulfo-L-alanyl-[protein] => a tRNAArg + an N-terminal L-arginiyl-3-sulfo-L-alanyl-[protein] + H+ (EC 2.3.2.8; RXN-17891)
   enzyme: arginyl-tRNA--protein transferase [Homo sapiens], encoded by ATE1 (O95260); located in cytoplasm, nucleus
6. an N-terminal-L-methionyl-L-glutaminyl-[protein] + acetyl-CoA => an N-terminal Nα-acetyl-L-methionyl-L-glutaminyl-[protein] + coenzyme A + H+ (EC 2.3.1.254; RXN-17851)
   enzyme: N-terminal methionine Nα-acetyltransferase [Homo sapiens], encoded by NAA25 (Q14CX7) + NAA20 (P61599)
7. an N-terminal Nα-acetyl-L-methionyl-L-glutaminyl-[protein] + H2O => an N-terminal L-glutaminyl-[protein] + N-acetyl-L-methionine (EC 3.4.19.1; RXN-17893)
   enzyme: Nα-acetyl-L-methionine-peptidase [Homo sapiens], encoded by APEH (P13798)
8. an N-terminal L-glutaminyl-[protein] + H2O => an N-terminal L-glutamyl-[protein] + ammonium (EC 3.5.1.122; RXN-17879)
   enzyme: protein N-terminal glutamine amidohydrolase [Homo sapiens], encoded by NTAQ1 (Q96HA8)
9. an L-arginyl-[tRNAArg] + an N-terminal L-glutamyl-[protein] => a tRNAArg + an N-terminal L-arginiyl-L-glutamyl-[protein] + H+ (EC 2.3.2.8; RXN-17888)
   enzyme: arginyl-tRNA--protein transferase [Homo sapiens], encoded by ATE1 (O95260); located in cytoplasm, nucleus
10. an N-terminal-L-methionyl-L-asparaginyl-[protein] + acetyl-CoA => an N-terminal-Nα-acetyl-L-methionyl-L-asparaginyl-[protein] + coenzyme A + H+ (EC 2.3.1.254; RXN-17850)
   enzyme: N-terminal methionine Nα-acetyltransferase [Homo sapiens], encoded by NAA25 (Q14CX7) + NAA20 (P61599)
11. an N-terminal-Nα-acetyl-L-methionyl-L-asparaginyl-[protein] + H2O => an N-terminal asparaginyl-[protein] + N-acetyl-L-methionine (EC 3.4.19.1; RXN-17892)
   enzyme: Nα-acetyl-L-methionine-peptidase [Homo sapiens], encoded by APEH (P13798)
12. an N-terminal asparaginyl-[protein] + H2O => an N-terminal L-aspartyl-[protein] + ammonium (EC 3.5.1.121; RXN-17849)
   enzyme: protein N-terminal asparagine amidohydrolase [Homo sapiens], encoded by NTAN1 (Q96AB6)
13. an L-arginyl-[tRNAArg] + an N-terminal L-aspartyl-[protein] => a tRNAArg + an N-terminal L-arginiyl-L-aspartyl-[protein] + H+ (EC 2.3.2.8; RXN-17889)
   enzyme: arginyl-tRNA--protein transferase [Homo sapiens], encoded by ATE1 (O95260); located in cytoplasm, nucleus
14. an L-arginyl-[tRNAArg] + an N-terminal 3-sulfino-L-alanyl-[protein] => a tRNAArg + an N-terminal L-arginiyl-3-sulfino-L-alanyl-[protein] + H+ (EC 2.3.2.8; RXN-17890)
   enzyme: arginyl-tRNA--protein transferase [Homo sapiens], encoded by ATE1 (O95260); located in cytoplasm, nucleus
   follows step 3

Genes (8): METAP2, METAP1, ATE1, NAA25, NAA20, APEH, NTAQ1, NTAN1
